decabromodiphenyl ethane
Caenorhabditis elegans, Comparative Toxicogenomics Database, MeSH C491509

Decabromodiphenyl ethane results in decreased expression of mRNA:
- gst-40, ins-4, K01A6.4, lag-2, ptr-22, rhi-1, T14A8.2, T19B10.2, TTR, ttr-17, ttr-18, ttr-26, ttr-30, ttr-32, ttr-59, ttr-6, ttr-7, ttr-8, Y4C6B.2, Y53C10A.15, Y71H2AR.2 (PMID 35998411)

Decabromodiphenyl ethane results in increased expression of mRNA:
- attf-6, cdh-1, col-114, dex-1, emb-4, F46H5.11, let-526, W07E11.1, wrt-7 (PMID 35998411)

Effects on cell and tissue processes:
- decabromodiphenyl ethane results in decreased locomotory behavior, in Torso, Head (PMID 35998411)
